Pathway: adenosylcobalamin biosynthesis
Organism: Clostridium botulinum (strain Eklund 17B / Type B)

Class: Cofactor biosynthesis

Member: Cobyric acid synthase, gene cobQ (CLL_A2917), UniProt B2TPE7
  Function: Catalyzes amidations at positions B, D, E, and G on adenosylcobyrinic A,C-diamide. NH(2) groups are provided by glutamine, and one molecule of ATP is hydrogenolyzed for each amidation.
  Evidence for the pathway: by sequence model

Sub-pathway: cob(II)yrinate a,c-diamide from sirohydrochlorin (anaerobic route)
Step 6 of 10: Cobalt-precorrin-5B C(1)-methyltransferase, gene cbiD (CLL_A2936), UniProt B2TPG6, EC 2.1.1.195
  Co-precorrin-5B + S-adenosyl-L-methionine = Co-precorrin-6A + S-adenosyl-L-homocysteine [RHEA:26285]
  Evidence for the pathway: by sequence model

Sub-pathway: adenosylcobalamin from cob(II)yrinate a,c-diamide
Step 7 of 7: Adenosylcobinamide-GDP ribazoletransferase, gene cobS (CLL_A2922), UniProt B2TPF2, EC 2.7.8.26
  alpha-ribazole + adenosylcob(III)inamide-GDP = adenosylcob(III)alamin + GMP + H(+) [RHEA:16049]
  alpha-ribazole 5'-phosphate + adenosylcob(III)inamide-GDP = adenosylcob(III)alamin 5'-phosphate + GMP + H(+) [RHEA:23560]
  Cofactors: Mg(2+)
  Location: Cell membrane; Multi-pass membrane protein
  Evidence for the pathway: by sequence model
